Pnn (MGI:MGI:1100514)
Organism: Mus musculus
Type: Gene Ontology causal activity model

Annotated activities:
- Pnn acts causally upstream of or within cell-cell adhesion [sequence orthology: GO_REF:0000008]
Other statements:
- Pnn (located in cytoplasm (part of retina outer nuclear layer; part of retinal rod cell)) [direct assay: PMID 16427813]
- Pnn (located in desmosome) [sequence orthology: GO_REF:0000008]
- Pnn (located in nuclear speck (part of early embryonic cell (metazoa); part of 2-cell stage embryo)) [direct assay: PMID 16427813]
- Pnn (located in nuclear speck (part of early embryonic cell (metazoa); part of 4-8 cell stage embryo)) [direct assay: PMID 16427813]
- Pnn (located in nuclear speck (part of early embryonic cell (metazoa); part of compacted morula)) [direct assay: PMID 16427813]
- Pnn (located in nuclear speck (part of early embryonic cell (metazoa); part of extraembryonic component)) [direct assay: PMID 16427813]
- Pnn (located in nuclear speck (part of early embryonic cell (metazoa); part of inner cell mass)) [direct assay: PMID 16427813]
- Pnn (located in nuclear speck (part of embryo; part of early embryonic cell (metazoa))) [direct assay: PMID 16427813]
- Pnn (located in nuclear speck (part of retina inner nuclear layer)) [direct assay: PMID 16427813]